A drug

Properties:
- Formula: C3H7NO3
- Exact mass: 105.0426
- Mol weight: 105.09

Efficacy:
- Supplement (this drug)

The drug described above: Serine (USP)
KEGG drug D00016
Also called: L-Serine (JP18)

Classification:
- Drugs listed in the Japanese Pharmacopoeia > Chemicals

Comment:
- Same as: C00065

Cross-references:
- CAS: 56-45-1
- PubChem: 7847084
- PDB-CCD: SER[PDBj]
- LigandBox: D00016
- NIKKAJI: J1.195I
